# veliparib
Type: chemical
Organism: Homo sapiens
Identifier: CHEBI:62880

Targets:
1. veliparib (chemical) down-regulates PARP1 by chemical inhibition. Other
2. veliparib (chemical) down-regulates PARP2 by chemical inhibition. Other